References for The Rhomboid Protease (Rhomboid) Family (TC 9.B.104)
============================================================

Akiyama, Y. and S. Maegawa. (2007). Sequence features of substrates required for cleavage by GlpG, an Escherichia coli rhomboid protease. Mol. Microbiol. 64: 1028-1037.
Bergbold, N. and M.K. Lemberg. (2013). Emerging role of rhomboid family proteins in mammalian biology and disease. Biochim. Biophys. Acta. 1828: 2840-2848.
Faruk, N.F., X. Peng, and T.R. Sosnick. (2023). Factors That Control the Force Needed to Unfold a Membrane Protein in Silico Depend on the Mode of Denaturation. Int J Mol Sci 24:.
Fleig, L., N. Bergbold, P. Sahasrabudhe, B. Geiger, L. Kaltak, and M.K. Lemberg. (2012). Ubiquitin-dependent intramembrane rhomboid protease promotes ERAD of membrane proteins. Mol. Cell 47: 558-569.
Kreutzberger, A.J.B., M. Ji, J. Aaron, L. Mihaljević, and S. Urban. (2019). Rhomboid distorts lipids to break the viscosity-imposed speed limit of membrane diffusion. Science 363:.
Lazareno-Saez, C., C.L. Brooks, and M.J. Lemieux. (2011). Structural comparison of substrate entry gate for rhomboid intramembrane peptidases. Biochem. Cell Biol. 89: 216-223.
Lemieux, M.J., S.J. Fischer, M.M. Cherney, K.S. Bateman, and M.N. James. (2007). The crystal structure of the rhomboid peptidase from Haemophilus influenzae provides insight into intramembrane proteolysis. Proc. Natl. Acad. Sci. USA 104: 750-754.
Leznicki, P. and S. High. (2012). SGTA antagonizes BAG6-mediated protein triage. Proc. Natl. Acad. Sci. USA 109: 19214-19219.
Liu, G., S.E. Beaton, A.G. Grieve, R. Evans, M. Rogers, K. Strisovsky, F.A. Armstrong, M. Freeman, R.M. Exley, and C.M. Tang. (2020). Bacterial rhomboid proteases mediate quality control of orphan membrane proteins. EMBO. J. 39: e102922.
Meissner C., Lorenz H., Hehn B. and Lemberg MK. (201). Intramembrane protease PARL defines a negative regulator of PINK1- and PARK2/Parkin-dependent mitophagy. Autophagy. 11(9):1484-98.
Moin, S.M. and S. Urban. (2012). Membrane immersion allows rhomboid proteases to achieve specificity by reading transmembrane segment dynamics. Elife 1: e00173.
Nakagawa, T., A. Guichard, C.P. Castro, Y. Xiao, M. Rizen, H.Z. Zhang, D. Hu, A. Bang, J. Helms, E. Bier, and R. Derynck. (2005). Characterization of a human rhomboid homolog, p100hRho/RHBDF1, which interacts with TGF-alpha family ligands. Dev Dyn 233: 1315-1331.
Neal, S., P.A. Jaeger, S.H. Duttke, C. Benner, C. K Glass, T. Ideker, and R.Y. Hampton. (2018). The Dfm1 Derlin Is Required for ERAD Retrotranslocation of Integral Membrane Proteins. Mol. Cell 69: 306-320.e4.
Roberts, C.S., A.B. Shannon, K.V. Korotkov, and M. Sandkvist. (2024). Differential processing of VesB by two rhomboid proteases in. mBio 15: e0127024.
Sanders, C.R. and J.M. Hutchison. (2018). Membrane properties that shape the evolution of membrane enzymes. Curr. Opin. Struct. Biol. 51: 80-91. [Epub: Ahead of Print]
Vinothkumar, K.R. (2011). Structure of rhomboid protease in a lipid environment. J. Mol. Biol. 407: 232-247.
Wang, Y., Y. Zhang, and Y. Ha. (2006). Crystal structure of a rhomboid family intramembrane protease. Nature 444: 179-180.
Wu, X. and T.A. Rapoport. (2018). Mechanistic insights into ER-associated protein degradation. Curr. Opin. Cell Biol. 53: 22-28. [Epub: Ahead of Print]
Wu, Z., N. Yan, L. Feng, A. Oberstein, H. Yan, R.P. Baker, L. Gu, P.D. Jeffrey, S. Urban, and Y. Shi. (2006). Structural analysis of a rhomboid family intramembrane protease reveals a gating mechanism for substrate entry. Nat Struct Mol Biol 13: 1084-1091.